# small subunit ribosomal protein S3e
KEGG ortholog K02985
Symbol: RP-S3e, RPS3

Pathways:
- Ribosome (map03010)
- Pathogenic Escherichia coli infection (map05130)
- Salmonella infection (map05132)
- Coronavirus disease - COVID-19 (map05171)

Functional classification:
- KEGG Orthology (KO) > Brite Hierarchies > Protein families: genetic information processing > Ribosome
- Ribosome > Ribosomal proteins > Eukaryotes > Small subunit
- Ribosomal proteins [br01610.html] > Ribosomal proteins in prokaryotes and eukaryotes

Genes in model organisms:
- Homo sapiens (human): RPS3
- Mus musculus (house mouse): Rps3
- Drosophila melanogaster (fruit fly): RpS3
- Caenorhabditis elegans (nematode): rps-3
- Saccharomyces cerevisiae (budding yeast): RPS3
- Arabidopsis thaliana (thale cress): AT2G31610, AT3G53870, AT5G35530
- Rattus norvegicus (rat): Rps3, Rps3l1
- Danio rerio (zebrafish): rps3
- Schizosaccharomyces pombe (fission yeast): rps3
- Oryza sativa japonica (Japanese rice): 4333308, 4343869

Cross-references:
- COG: COG0092
- GO: 0022627

References:
- Vladimirov SN et al. Characterization of the human small-ribosomal-subunit proteins by N-terminal and internal sequencing, and mass spectrometry. Eur J Biochem 239:144-9 (1996) PMID:8706699
- Zhang XT et al. Isolation of a cDNA encoding human 40S ribosomal protein s3. Nucleic Acids Res 18:6689 (1990) PMID:2129557
